Possible Homo sapiens genes, matched automatically to the figure's text: SLC7A1, ARG1, STAT3, ARG2

Caption: Arginine metabolism in tumor cells. Arginine depletion can increase the phosphorylation level of GCN2 in hepatocellular cancer cells, activate GCN, increase the expression level of SLC7A11 and increase the uptake of arginine. Activated GCN2 can also be mediated by p21 cell cycle arrest; GCN2 also increases protein synthesis by activating mTORC1 via sestrin. ARG2 in the mitochondria of melanoma cells increases transfer-promoting gene transcription via the p66SC-H2O2-Stat3 axis. Myeloid cells can promote intracellular p38 and ARG1 transcription by receiving tumor cell-derived CSF and activation of STAT3. In addition, low pH of tumor microenvironment also promoted ARG1 transcription through H+ activation of intracellular cAMP-CREB axis. IL-6 and IL-8 promote ARG1 transcription by activating the PI3K/AKT pathway. The arginine metabolism of myeloid cells with high expression of ARG1 was enhanced, and the arginine metabolism of T cells was inhibited, and the tumor immunity was inhibited. Created with BioRender.com. (The red blunt line represents inhibition)
Paper: Amino acid metabolism in health and disease. Zhe-Nan Ling, et al. Signal Transduct Target Ther. 2023;8(NA):345. PMC10497558, F8
Pathway figure: Arginine metabolism in tumor cells
